Relations of Homo sapiens CORO1C in Comparative Toxicogenomics Database, through Pathway Commons
Gene-to-gene relations here were derived automatically, often by joining two papers through a shared chemical. They need not mean that one gene acts on the other.

CORO1C has its expression controlled by INS [PMID 28628672]; NOG [PMID 27188386]; PPARA [PMID 19710929].
CORO1C has its state changed by OGA.
CORO1C is affected by 1-nitropyrene [PMID 19041380]; 17beta-estradiol [PMID 31614463]; 3-isobutyl-1-methyl-7H-xanthine [PMID 28628672]; 4,4'-sulfonyldiphenol [PMID 31601247, 34186270]; Arsenic [PMID 25304211]; CGP 52608 [PMID 28238834]; N(alpha)-methyl-L-tryptophan [PMID 31054353]; Resveratrol [PMID 19371625]; T-2 toxin [PMID 31863870]; acrolein [PMID 32699268]; aflatoxin B1 [PMID 27153756]; alpha-pinene [PMID 32699268]; beauvericin [PMID 32407736]; benzo[a]pyrene [PMID 19770486, 20064835, 24464499, 27901495]; benzo[a]pyrene diol epoxide I [PMID 19150397]; bisphenol A [PMID 19371625, 31601247, 34186270, 35999755, 37567409]; bisphenol F [PMID 28628672]; butan-1-ol [PMID 29432896]; cisplatin [PMID 27392435, 27594783]; cobalt dichloride [PMID 19320972]; coumestrol [PMID 19167446]; cyclosporin A [PMID 22147139]; decabromodiphenyl ether [PMID 31675489]; dexamethasone [PMID 28628672]; dorsomorphin [PMID 27188386].
CORO1C is affected by enniatin [PMID 32407736]; enzyme inhibitor [PMID 23301498]; fulvestrant [PMID 31601247]; genistein [PMID 19371625]; indometacin [PMID 28628672]; ivermectin [PMID 32959892]; ozone [PMID 32699268]; paracetamol [PMID 29067470]; pirinixic acid [PMID 19710929]; ribonucleotide; silicon dioxide [PMID 25895662]; sodium dichromate [PMID 17685462]; sunitinib [PMID 31533062]; temozolomide [PMID 31758290]; valproic acid [PMID 17292431, 19101580, 23179753, 24383497, 24935251, 25192806 and 3 more]; volatile organic compound [PMID 32699268]; zearalenone [PMID 19371625].
CORO1C is in a complex with RORA.